MNXR110700: GDP-mannose:N-linked oligosaccharide alpha-1,6-D-mannosyltransferase

Reaction: GDP (MNXM1103287) + G10694 (MNXM7899) = G00011 (MNXM6479) + GDP-D-mannose (MNXM731352)
Not balanced or not checked.
Compounds:
- GDP (MNXM1103287; keggG:G10620)
- G10694 (MNXM7899; keggG:G10694)
- G00011 (MNXM6479; keggG:G00011)
- GDP-D-mannose (MNXM731352; keggG:G10614)
EC numbers: 2.4.1.232 (initiation-specific alpha-1,6-mannosyltransferase)

The same reaction in each source database:
- KEGG R06986 (GDP-mannose:N-linked oligosaccharide alpha-1,6-D-mannosyltransferase): GDP-D-mannose + G00011 <=> GDP + G10694
